Caption: Hedgehog signaling pathway and the primary cilia. (A) In the absence of Hedgehog (Hh) ligand, Gli localizes in the cytoplasm as part of an inhibitory complex with Fused kinase (Fu) and Suppressor of Fused (SuFu), which allows the sequential phosphorylation by several kinases: Protein kinase A (PKA), glycogen synthase-3β (GSK3β) and casein kinase-1 (CK1). Thereafter, ubiquitination by Skip-Cullin-F-box (SCF) protein/β-Transducing repeat Containing Protein (TrCP) primes the phosphorylated Gli to limited proteosomic degradation, exposing the N-terminal repressor domain (GliR), which translocates to the nucleus and represses; (B) When Hh ligand binds to Ptch, it releases the inhibitory effect of Ptch on Smo that localizes in cytoplasmic vesicles. Smo then undergoes anterograde movement along the cilia, directed by kinesin and facilitated by the ciliary proteins Bardet-Biedl syndrome proteins (BBS) and intraflagellar transport proteins (IFP). At the tip of the cilia, Smo releases Gli from the suppressor complex, allowing it to move along the cilia, directed by dynein proteins. Unphosphorylated Gli undergoes limited proteosomal degradation, exposing the C-terminal activator domain (GliA), which translocates to the nucleus promoting gene transcription.
Paper: Role of Hedgehog Signaling Pathway in NASH. Mariana Verdelho Machado, et al. Int J Mol Sci. 2016 Jun;17(6):857. PMC4926391, F1
Pathway figure: Hedgehog signaling pathway and the primary cilia
